Pathway: L-lysine biosynthesis via DAP pathway
Organism: Methanothermobacter thermautotrophicus (strain ATCC 29096 / DSM 1053 / JCM 10044 / NBRC 100330 / Delta H) (Methanobacterium thermoautotrophicum)

Class: Amino-acid biosynthesis

Sub-pathway: (S)-tetrahydrodipicolinate from L-aspartate
Step 2 of 4: Aspartate-semialdehyde dehydrogenase, gene asd (MTH_799), UniProt O26890, EC 1.2.1.11
  L-aspartate 4-semialdehyde + phosphate + NADP(+) = 4-phospho-L-aspartate + NADPH + H(+) [RHEA:24284]
  Evidence for the pathway: by sequence model
Step 3 of 4: 4-hydroxy-tetrahydrodipicolinate synthase, gene dapA (MTH_801), UniProt O26892, EC 4.3.3.7
  L-aspartate 4-semialdehyde + pyruvate = (2S,4S)-4-hydroxy-2,3,4,5-tetrahydrodipicolinate + H2O + H(+) [RHEA:34171]
  Location: Cytoplasm
  Evidence for the pathway: by sequence model
Step 4 of 4: 4-hydroxy-tetrahydrodipicolinate reductase, gene dapB (MTH_800), UniProt O26891, EC 1.17.1.8
  (S)-2,3,4,5-tetrahydrodipicolinate + NAD(+) + H2O = (2S,4S)-4-hydroxy-2,3,4,5-tetrahydrodipicolinate + NADH + H(+) [RHEA:35323]
  (S)-2,3,4,5-tetrahydrodipicolinate + NADP(+) + H2O = (2S,4S)-4-hydroxy-2,3,4,5-tetrahydrodipicolinate + NADPH + H(+) [RHEA:35331]
  Location: Cytoplasm
  Function: Catalyzes the conversion of 4-hydroxy-tetrahydrodipicolinate (HTPA) to tetrahydrodipicolinate.
  Evidence for the pathway: by sequence model

Sub-pathway: LL-2,6-diaminopimelate from (S)-tetrahydrodipicolinate (aminotransferase route)
Step 1 of 1: LL-diaminopimelate aminotransferase, gene dapL (MTH_52), UniProt O26158, EC 2.6.1.83
  (2S,6S)-2,6-diaminopimelate + 2-oxoglutarate = (S)-2,3,4,5-tetrahydrodipicolinate + L-glutamate + H2O + H(+) [RHEA:23988] PMID:18310350, PMID:18371309
  Cofactors: pyridoxal 5'-phosphate
  Evidence for the pathway: experimental (PMID:18310350, PMID:18371309)

Sub-pathway: DL-2,6-diaminopimelate from LL-2,6-diaminopimelate
Step 1 of 1: Diaminopimelate epimerase, gene dapF (MTH_1334), UniProt O27389, EC 5.1.1.7
  (2S,6S)-2,6-diaminopimelate = meso-2,6-diaminopimelate [RHEA:15393]
  Location: Cytoplasm
  Evidence for the pathway: by sequence model

Sub-pathway: L-lysine from DL-2,6-diaminopimelate
Step 1 of 1: Diaminopimelate decarboxylase, gene lysA (MTH_1335), UniProt O27390, EC 4.1.1.20
  meso-2,6-diaminopimelate + H(+) = L-lysine + CO2 [RHEA:15101]
  Cofactors: pyridoxal 5'-phosphate
  Evidence for the pathway: by sequence model
